Reaction: [TusA sulfur-carrier protein]-S-sulfanyl-L-cysteine:[LbpA protein]-N6-lipoyl-L-lysine oxidoreductase
KEGG reaction R13542

## Equation
[Protein]-S-sulfanyl-L-cysteine + 2 Protein N6-(lipoyl)lysine + 3 H2O <=> [Protein]-L-cysteine + 2 [Protein]-N6-[(R)-dihydrolipoyl]-L-lysine + Sulfite

## Compounds
H2O (C00001, H2O)
Sulfite (C00094, H2SO3)
[Protein]-L-cysteine (C02743, C4H6N2O2SR2)
Protein N6-(lipoyl)lysine (C16237, C8H14NOS2R)
[Protein]-N6-[(R)-dihydrolipoyl]-L-lysine (C16832, C8H16NOS2R)
[Protein]-S-sulfanyl-L-cysteine (C21440, C4H6N2O2S2R2)

## Substrate-product pairs
[Protein]-L-cysteine / [Protein]-S-sulfanyl-L-cysteine (RC02313)

## Enzymes
sulfur-oxidizing heterodisulfide reductase-like enzyme system (type I) (EC 1.8.4.17)
